Organism: Bacillus subtilis subsp. subtilis str. 168
Source: RegPrecise 3
Regulator type: Transcription factor
Regulation mode: repressor
Size: 49 genes in 25 operons
Method: comparative genomics reconstruction; positions are relative to the first gene's start codon

Regulated operons:
Operon nasE-nasF
  Site: AATGACAAAAACTATCATT at -33 (score 5)
  nasE (BSU03290): Nitrite reductase [NAD(P)H] small subunit (EC 1.7.1.4)
  nasF (BSU03280): Uroporphyrinogen-III methyltransferase (EC 2.1.1.107) / Uroporphyrinogen-III synthase (EC 4.2.1.75)
Operon dhbA-dhbC-dhbE-dhbB-dhbF
  Sites: TATGATTATTTTTATAATT at -121 (score 4.6); AATGATAATCATTATCAAT at -99 (score 6.7)
  dhbA (BSU32000): 2,3-dihydro-2,3-dihydroxybenzoate dehydrogenase (EC 1.3.1.28)
  dhbC (BSU31990): Isochorismate synthase (EC 5.4.4.2)
  dhbE (BSU31980): 2,3-dihydroxybenzoate-AMP ligase (EC 2.7.7.58)
  dhbB (BSU31970): Isochorismatase (EC 3.3.2.1)
  dhbF (BSU31960): Siderophore 2,3-dihydroxybenzoate-glycine-threonine trimeric ester bacillibactin synthetase
Operon efeU-efeM-efeN
  Site: AATGATAATCATTTTCAAT at -34 (score 6.5)
  efeU (BSU38280): ferrous ion permease
  efeM (BSU38270): lipoprotein binding ferrous or ferric iron for transport
  efeN (BSU38260): iron-dependent peroxidase convert ferric iron into ferrous iron
Operon ydbN
  Site: ATTGATAATGATTATCAAT at -164 (score 6.7)
  ydbN (BSU04530): Hypothetical protein
Operon ypbR
  Sites: ATTGAAAATCATTCTCAAC at -333 (score 5.7); TTTGAAAAAGATTCTCAAT at -300 (score 5.4)
  ypbR (BSU22030): Putative GTP-binding protein
Operon fer
  Site: TGTGATAAGCATTCTCAAT at -142 (score 5.2)
  fer (BSU23040): Ferredoxin
Operon besA
  Site: AGTGAAAATCATTATCATA at -57 (score 5.9)
  besA (BSU32010): Trilactone hydrolase [bacillibactin] siderophore
Operon feuA-feuB-feuC-ybbA
  Site: ATTGATAATAGTTATCAAT at -38 (score 6.1)
  feuA (BSU01630): Fe3+-bacillibactin ABC transporter substrate-binding protein
  feuB (BSU01620): Fe3+-bacillibactin ABC transporter permease
  feuC (BSU01610): Fe3+-bacillibactin ABC transporter permease
  ybbA (BSU01600): Putative iron-chelator esterase
Operon fhuB-fhuG-fhuC
  Site: AAAGAGAATCATTATCATC at -65 (score 5.3)
  fhuB (BSU33310): Ferrichrome transport system permease protein FhuB (TC 3.A.1.14.3)
  fhuG (BSU33300): Ferrichrome transport system permease protein FhuG
  fhuC (BSU33290): Ferrichrome transport ATP-binding protein FhuC (TC 3.A.1.14.3)
Operon fhuD
  Sites: ACTGATAATGATTATCAAT at -184 (score 6.4); GATGATAATGATTCTCTTT at -51 (score 5.3)
  fhuD (BSU33320): Ferrichrome-binding periplasmic protein precursor (TC 3.A.1.14.3)
Operon btr
  Site: ATTGAAAATGATTATCAAT at -47 (score 6.5)
  btr (BSU01640): Transcriptional regulator of Fe-bacillibactin uptake, AraC family
Operon ycgT
  Site: ATTGATATTCATTCTCAAT at -57 (score 6.1)
  ycgT (BSU03270): Thioredoxin reductase (EC 1.8.1.9)
Operon yclN-yclO-yclP-yclQ
  Sites: AATGATAATGATAATCAAT at -98 (score 6.4); AATGATAATCAATTACTAT at -92 (score 4.9)
  yclN (BSU03800): Iron compound ABC uptake transporter permease protein
  yclO (BSU03810): Iron compound ABC uptake transporter permease protein
  yclP (BSU03820): Iron compound ABC uptake transporter ATP-binding protein
  yclQ (BSU03830): Iron compound ABC uptake transporter substrate-binding protein
Operon yfhC
  Site: AATGATAATCATTTTCAAT at -40 (score 6.5)
  yfhC (BSU08480): Putative nitroreductase family protein
Operon yfiY
  Site: AATGATAATGAATTTCAAT at -34 (score 6.2)
  yfiY (BSU08440): ABC-type Fe3+-siderophore transport system, periplasmic iron-binding component
Operon yfmC-yfmD-yfmE-yfmF
  Site: TGTGATAATGATTCTCATT at -46 (score 5.8)
  yfmC (BSU07520): Iron-dicitrate ABC transporter (binding lipoprotein)
  yfmD (BSU07510): Iron-dicitrate ABC transporter (permease)
  yfmE (BSU07500): Iron-dicitrate ABC transporter (permease)
  yfmF (BSU07490): Iron-dicitrate ABC transporter (ATP-binding protein)
Operon yhfQ
  Site: GGTGATAATGATTCTCATT at -82 (score 5.7)
  yhfQ (BSU10330): Putative iron(III) dicitrate-binding lipoprotein
Operon ykuN-ykuO-ykuP
  Sites: AATGAAAATCATTATCATT at -71 (score 6.5); ATTGAAAATCATTATCAAC at -34 (score 6)
  ykuN (BSU14150): Flavodoxin
  ykuO (BSU14160): BNR-repeat containing protein
  ykuP (BSU14170): Flavodoxin
Operon miaB-ymcA
  Site: ATTGATTATTATTCTCAAT at -110 (score 5.8)
  miaB (BSU17010): (dimethylallyl)adenosine tRNA methylthiotransferase
  ymcA (BSU17020): Uncharacterized protein involved in biofilm formation
Operon exlX
  Site: AATGATAATGATTCTCATT at -46 (score 6.4)
  exlX (BSU18630): Extracellular endoglucanase precursor (expansin)
Operon yumC
  Site: ATTAATAACAATTTTCATT at -36 (score 5.2)
  yumC (BSU32110): Ferredoxin--NADP reductase 2
Operon yfiZ-yfhA
  Sites: ATTGAAATTCATTATCATT at -115 (score 6.2); ATTGAGGATTATTCTCAAA at -58 (score 4.9)
  yfiZ (BSU08450): Iron(III) siderophore transport permease
  yfhA (BSU08460): Iron(III) siderophore transport permease
Operon yusV-yusU
  Site: ATTGAAAATGATTTTCAAA at -171 (score 5.9)
  yusV (BSU32940): Iron(III)-siderophore transporter (ATP binding component)
  yusU (BSU32930): Hypothetical protein
Operon ywjA-ywjB
  Site: ATTGAGAAATATTATCAGT at -44 (score 5.4)
  ywjA (BSU37230): Multidrug resistance ABC transporter ATP-binding and permease protein
  ywjB (BSU37220): Putative oxidoreductase
Operon yxeB
  Site: ATTGATAATGATAATCATT at -55 (score 6.4)
  yxeB (BSU39610): Fe3+-hydroxamate ABC transporter substrate-binding protein

Regulon: Fur regulon
Biological process: Iron homeostasis
Effector: Iron ion, (Fe2+)
Regulator family: FUR
Regulator locus tag: BSU23520
Regulog: Fur - Bacillales
